SynGO synapse annotation of Rpl15
GO-CAM causal activity model. Organism: Mus musculus.
Rationale: Suppl. Table S1 row 3372. Experimental description: "In-depth protein profiling of the postsynaptic density from mouse hippocampus using data-independent acquisition proteomics."

Annotated activities:
1. activity of Rpl15 [cell fractionation, mass spectrometry: PMID 25211037]
   occurs in: synapse (part of hippocampal formation) [PMID 25211037]

Gene products: Rpl15